Complex: Retromer complex, VPS26B variant
Organism: Homo sapiens
Complex Portal accession: CPX-7843
Also called: Cargo-selective complex; CSC complex
Assembly: Heterotrimer

Mediates the recycling of transmembrane proteins from endosomes to the trans-Golgi network. Functions in endosomal membrane protein sorting and transport for endosome-to-Golgi retrieval.

Properties: VPS35 is an extended alpha-solenoid that binds VPS26 and VPS29 at its amino- and carboxy-terminal ends respectively

Gene Ontology: endosome membrane (GO:0010008); retromer, cargo-selective complex (GO:0030906); endocytic recycling (GO:0032456)

Components:
1. VPS26B (Vacuolar protein sorting-associated protein 26B, UniProt Q4G0F5), 1 copy
2. VPS35 (Vacuolar protein sorting-associated protein 35, UniProt Q96QK1), 1 copy
3. VPS29 (Vacuolar protein sorting-associated protein 29, UniProt Q9UBQ0), 1 copy

Reactome: R-HSA-3247737
Evidence: biological system reconstruction evidence based on paralogy evidence used in manual assertion (ECO:0005546)
References: PMID 17891154, PMID 11102511, PMID 30072228